# C1a-C2a:*-*:C2c-C2c; C1b-C1x:O2b+*-*+C1y:C2b-C2x; C2b-C1y:*-C1x:C1b+C2c-C1x+C2c
KEGG reaction class RC02586 (atom-type changes at the reaction centre, the different atoms and the matched atoms)

Substrate-product pairs
- Geranylgeranyl diphosphate / Neocembrene
- trans,trans-Farnesyl diphosphate / (+)-Germacrene A

Reactions
- trans,trans-Farnesyl diphosphate <=> (+)-Germacrene A + Diphosphate (R07649)
- Geranylgeranyl diphosphate <=> Neocembrene + Diphosphate (R10898)

Pathways
- Sesquiterpenoid and triterpenoid biosynthesis (rn00909)
- Biosynthesis of secondary metabolites (rn01110)

Orthologs
- germacrene-A synthase [EC:4.2.3.23] (K14179)
- alpha-muurolene/germacrene-A/gamma-muurolene/(+)-delta-cadinol synthase [EC:4.2.3.125 4.2.3.23 4.2.3.126 4.2.3.212] (K21927)
